Pathway figure: The Mitochondrial Protein Import Machinery and Protein Processing in Heart Disease
Paper: Role of the Mitochondrial Protein Import Machinery and Protein Processing in Heart Disease. Fujie Zhao, et al. Front Cardiovasc Med. 2021;8:749756. PMC8505727, F1
Text mining of the figure suggests these Homo sapiens genes: PRPF6, CHCHD4, HSPD1, HSPE1, TOMM40, ATP8A2, TPI1, ARHGEF5, TIMELESS, HAVCR1, HSPA1A, HSPA4, MTSS1, TIMM44, TIMM21, TIMM10, TIMM9, SAMM50, TOMM7, TIMM22, AGK, TIMM10B, TIMM29, SDHC

Caption: Overview of the major mitochondrial protein import pathways in yeast. First, the presequence pathway transports presequence-carrying cleavable preproteins to the mitochondrial matrix (1) or IM (2, 3) (in green). Presequence-carrying precursors to the mitochondrial matrix (1) are typically recognized by TOM at the OM, passage the IM through TIM23, and are driven into the matrix assisted by PAM. Δψ across the IM is essential for the entry of presequences into the matrix. The presequences are cleaved by MPP, and additional proteolytic processing occurs by intermediate cleaving peptidases. Presequence-carrying precursors that integrate into IM follow two distinct routes. IM proteins are either directly laterally released from the TIM23 complex (2) or transported into the matrix first followed by further insertion into the IM with the help of Oxa1 (3). Oxa1 also is responsible for insertion of IM proteins synthesized on mitochondrial ribosomes. Second, in the carrier pathway for the import of precursor proteins without a cleavable presequence, yet with internal targeting signals into the IM (in yellow), carrier precursors are accompanied by cytosolic chaperones, delivered to the Tom70 receptor of the TOM complex, bound by small TIM chaperones in the IMS, and eventually integrated into the IM by the TIM22 complex in a Δψ-dependent manner. Third, in the MIA pathway for cysteine-rich proteins to the IMS (in blue), the precursors are kept in a reduced state in the cytosol, imported by the TOM complex, oxidized by the MIA machinery, and stay in an oxidized state in the IMS. Fourth, in the SAM complex for β-barrel proteins to the OM (in red), the precursors of β-barrel proteins are imported by the TOM complex at the OM, bound to small TIM chaperones in the IMS, and inserted into the OM by the SAM complex. Fifth, some proteins with α-helical transmembrane segments are inserted into the OM by the MIM complex (in purple). Typically, the Tom40 channel is not involved in this route, but Tom70 is indispensable. In addition, ERMES is a complex that connects ER and mitochondrial OM, facilitating the dynamic substrate exchange between ER and mitochondrion. Mdm10 is a protein with dual localization in SAM and ERMES. OM, outer membrane; IM, inner membrane; IMS, intermembrane space; TOM, the translocase of the outer membrane; TIM23, the inner membrane translocase TIM23; PAM, presequence translocase-associated motor; Δψ, membrane potential; MPP, mitochondrial processing peptidase; Oxa1, oxidase assembly protein 1; TIM22, the carrier translocase of the inner membrane TIM22; MIA, mitochondrial intermembrane space import and assembly machinery; SAM, sorting and assembly machinery; MIM, mitochondrial import complex; ERMES, endoplasmic reticulum (ER)–mitochondria encounter structure.
